Organism: Tetronarce californica
Assembly: Heteropentamer

Components:
- CHRNA1 processed chain (Acetylcholine receptor subunit alpha, UniProt P02710-PRO_0000000310), 2 copies
- CHRNB1 processed chain (Acetylcholine receptor subunit beta, UniProt P02712-PRO_0000000319), 1 copy
- CHRNG processed chain (Acetylcholine receptor subunit gamma, UniProt P02714-PRO_0000000338), 1 copy
- chrnd processed chain (Acetylcholine receptor subunit delta, UniProt P02718-PRO_0000000326), 1 copy

Ligands: acetylcholine (CHEBI:15355)
ChEMBL targets: CHEMBL2096975
Evidence: physical interaction evidence used in manual assertion (ECO:0000353); intact:EBI-10766472
References: PMID 2040627

Complex: Acetylcholine receptor, alpha1-beta1-gamma-delta
Complex Portal accession: CPX-2187
Also called: acetylcholine-gated receptor complex; acetylcholine-gated receptor-channel complex; acetylcholine-gated ion channel complex; acetylcholine receptor; alpha1/beta1/gamma/delta; cholinergic receptor complex, alpha1-beta1-gamma-delta; acetylcholine-gated cation channel complex; ionotropic acetylcholine receptor complex

A ligand-gated ion channel receptor complex that is sensitive to achetylcholine. Ligand binding causes a conformational change of the receptor resulting in the formation of a pore that is permeable to Na+ and/or Ca2+ (inward) and K+ (outward) thereby depolarising the neuron and ultimately producing muscle contractions. Mediates fast, short-lived synaptic transmission of neurotransmitters.

Properties: Consists of 5 subunits, 2x(alpha1), beta1, gamma and delta subunits. alpha-gamma and alpha-delta subunit interfaces form the ligand binding sites. The alpha subunit always supplies the ‘plus’-side of the ligand binding interface and determines ligand affinity whilst the other subunits supply the ‘minus’-binding side and determine ligand selectivity. The beta1 subunit can only occupy the 5th position and does not contribute to the ligand binding interfaces. Each subunit has four transmembrane domains and the transmembrane domains 2 line the channel influencing channel conductance and ion selectivity. Signal sequences guide cotranslational assembly in the ER membrane. Palmitoylation of cysteine residues during assembly influence cell-specific expression on the plasma membrane. N-linked, NH2-terminal glycosylation is required for insertion into the plasma membrane. Phosphorylation of the cytoplasmic loop regulates assembly, expression and function. MW ~290 kD for pentamer.

Gene Ontology: acetylcholine receptor signaling pathway (GO:0095500); acetylcholine binding (GO:0042166); nicotinic acetylcholine-gated receptor-channel complex (GO:0005892); acetylcholine-gated cation channel activity (GO:0022848)